One subsystem of Curated model of A. baumannii ATCC 19606 (BioModels MODEL2406250008), a genome-scale metabolic model of Acinetobacter baumannii ATCC 19606 = CIP 70.34 = JCM 6841: 3 reactions and 17 genes.

1. (2S,3S)-3-hydroxy-2-methylbutanoyl-CoA:NAD+ oxidoreductase, EC 1.1.1.35, 1.1.1.178
   (2S,3S)-3-Hydroxy-2-methylbutanoyl-CoA + NAD+ ⇌ 2-Methylacetoacetyl-CoA + NADH + H+  (cytoplasm)
   Genes: PROKKA_03590 or PROKKA_02492 or PROKKA_00821

2. Acetyl-CoA:propanoyl-CoA 2-C-acetyltransferase, EC 2.3.1.9, 2.3.1.16
   CoA + 2-Methylacetoacetyl-CoA → Propanoyl-CoA + Acetyl-CoA  (cytoplasm)
   Genes: PROKKA_00822

3. (2S,3S)-3-Hydroxy-2-methylbutanoyl-CoA hydro-liase, EC 4.2.1.17
   (2S,3S)-3-Hydroxy-2-methylbutanoyl-CoA → 2-Methylbut-2-enoyl-CoA + H2O  (cytoplasm)
   Genes: PROKKA_00996 or PROKKA_00204 or PROKKA_03671 or PROKKA_03721 or PROKKA_03742 or PROKKA_02023 or PROKKA_01638 or PROKKA_03089 or PROKKA_03728 or PROKKA_03672 or PROKKA_03338 or PROKKA_00568 or PROKKA_00997

Subsystem: Valine, leucine and isoleucine degradation; rn01100 Metabolic pathways; rn01110 Biosynthesis of secondary metabolites